WD repeat-containing protein 54
KEGG ortholog K24749
Symbol: WDR54

Functional classification:
- KEGG Orthology (KO) > Brite Hierarchies > Protein families: signaling and cellular processes > Domain-containing proteins not elsewhere classified
- Domain-containing proteins not elsewhere classified > Other domain-containing proteins > WD40 repeat (WDR) domain-containing proteins

Genes in model organisms:
- Homo sapiens (human): WDR54
- Mus musculus (house mouse): Wdr54
- Caenorhabditis elegans (nematode): wdr-54
- Rattus norvegicus (rat): Wdr54
- Danio rerio (zebrafish): wdr54

References:
- Yuan Y et al. Clinical significance and biological function of WD repeat domain 54 as an oncogene in colorectal cancer. Int J Cancer 144:1584-1595 (2019) PMID:29987896
